Organism: Mus musculus

Ligands in cell-cell communication lists:
Ceacam1 (Cell adhesion molecule CEACAM1): listed by CellChatDB v2; CEACAM signalling; cell-cell contact; PMID 16282604, 16246332
Ceacam2 (Cell adhesion molecule CEACAM2): listed by CellChatDB v2; CEACAM signalling; cell-cell contact; PMID 16282604, 16246332
Icam1 (Intercellular adhesion molecule 1): listed by Baccin 2020; membrane ligand; curators' verdict: not expressed; PMID 11257134

Receptor: Cd209b
Protein name: CD209 antigen-like protein B